Curated chemical-gene interactions, Comparative Toxicogenomics Database
Organism: organism not stated

Interactions in context:
- the compound binds to and results in decreased activity of PTGER1 protein (PMID 16360148)

Compound: L-335677 (MeSH C508709)
